Organism: Escherichia coli K-12
Cofactors: Manganese
EC: 1.3.3.3
Copies in the complex: 2

Function
Involved in coproporphyrinogen oxidase activity. Key enzyme in heme biosynthesis. Catalyzes the oxidative decarboxylation of propionic acid side chains of rings A and B of coproporphyrinogen III.

Reactions catalysed
Coproporphyrinogen III + 2 Hydrogen Ion + Oxygen => 2 Water + 2 Carbon dioxide + Protoporphyrinogen IX

Enzyme or complex: coproporphyrinogen III oxidase (Coproporphyrinogen-III oxidase, aerobic, hemF, UniProt P36553)